Lysine degradation (pathway)

ModelSEED model template for archaea, version 6. Each reaction is followed by the functional roles that bring it into a model.

H2O + NADP + Lysopine <=> NADPH + Pyruvate + L-Lysine + H+ (rxn00314; conditional)
H2O + O2 + L-Lysine => NH3 + H2O2 + 2-Oxo-6-aminocaproate (rxn00310; conditional)
2-Oxo-6-aminocaproate => H2O + H+ + delta1-Piperideine-2-carboxylate (rxn02916; spontaneous)
NAD + L-Pipecolate <=> NADH + 2 H+ + delta1-Piperideine-2-carboxylate (rxn01578; conditional)
  requires: Delta 1-piperideine-2-carboxylate reductase (EC 1.5.1.21)
NADP + L-Pipecolate <=> NADPH + 2 H+ + delta1-Piperideine-2-carboxylate (rxn01579; conditional)
  requires: Delta 1-piperideine-2-carboxylate reductase (EC 1.5.1.21)
H2O + NAD + Saccharopine <=> NADH + 2-Oxoglutarate + L-Lysine + H+ (rxn00510; conditional)
  requires: Saccharopine dehydrogenase [NAD+, L-lysine-forming] (EC 1.5.1.7) OR saccharopine dehydrogenase( EC:1.5.1.7 )
NADPH + O2 + L-Lysine => H2O + NADP + N6-Hydroxy-L-lysine (rxn00311; conditional)
  requires: Siderophore [Alcaligin] biosynthetic enzyme (EC 1.14.13.59) OR Siderophore [Alcaligin-like] biosynthetic enzyme (EC 1.14.13.59) OR L-lysine 6-monooxygenase [NADPH] (EC 1.14.13.59), aerobactin biosynthesis protein IucD OR L-lysine 6-monooxygenase OR Siderophore biosynthesis protein, monooxygenase
Acetyl-CoA + N6-Hydroxy-L-lysine => CoA + N6-Acetyl-N6-hydroxylysine (rxn02266; conditional)
  requires: Siderophore synthetase small component, acetyltransferase AND N6-hydroxylysine O-acetyltransferase (EC 2.3.1.102), aerobactin biosynthesis protein IucB
ATP + Citrate + N6-Acetyl-N6-hydroxylysine => PPi + AMP + 2 H+ + N1-citryl-N6-acetyl-N6-hydroxy-L-lysine (rxn39999; conditional)
  requires: N(2)-citryl-N(6)-acetyl-N(6)-hydroxylysine synthase (EC 6.3.2.38), aerobactin biosynthesis protein IucA
ATP + N6-Acetyl-N6-hydroxylysine + N1-citryl-N6-acetyl-N6-hydroxy-L-lysine => PPi + AMP + 2 H+ + Aerobactin (rxn40000; conditional)
  requires: Aerobactin synthase (EC 6.3.2.39), aerobactin biosynthesis protein IucC
H2O + NADP + Saccharopine <=> NADPH + 2-Oxoglutarate + L-Lysine + H+ (rxn00511; conditional)
  requires: Lysine ketoglutarate reductase (EC 1.5.1.8) (LOR) (LKR)
O2 + L-Lysine => H2O + CO2 + 5-Aminopentanamide (rxn00312; conditional)
  requires: Lysine 2-monooxygenase (EC 1.13.12.2)
H2O + 5-Aminopentanamide => NH3 + 5-Aminopentanoate (rxn01630; conditional)
  requires: 5-aminopentanamidase (EC 3.5.1.30)
2-Oxoglutarate + 5-Aminopentanoate <=> L-Glutamate + 5-Oxopentanoate (rxn01631; conditional)
  requires: 5-aminovalerate aminotransferase (EC 2.6.1.48)
H2O + NAD + 5-Oxopentanoate => NADH + 2 H+ + Glutarate (rxn01729; conditional)
  requires: Glutarate-semialdehyde dehydrogenase (EC 1.2.1.20) OR (Aldehyde dehydrogenase AND putative aldehyde dehydrogenase AND NAD-dependent aldehyde dehydrogenase AND aldehyde dehydrogenase family protein)
ATP + CoA + H+ + Glutarate => ADP + Phosphate + Glutaryl-CoA (rxn01730; conditional)
  requires: glutarate---CoA ligase (EC 6.2.1.6)
NAD + (S)-3-Hydroxybutyryl-CoA <=> NADH + H+ + Acetoacetyl-CoA (rxn01451; conditional)
  requires: Enoyl-CoA hydratase (EC 4.2.1.17) OR 3-hydroxyacyl-CoA dehydrogenase (EC 1.1.1.35) OR 3-hydroxyacyl-CoA dehydrogenase [fadN-fadA-fadE operon] (EC 1.1.1.35)
Butyrate + Acetoacetyl-CoA => Butyryl-CoA + Acetoacetate (rxn00994; conditional)
  requires: Butyrate-acetoacetate CoA-transferase subunit A (EC 2.8.3.9) OR Butyrate-acetoacetate CoA-transferase subunit B (EC 2.8.3.9) OR Acyl-CoA:acetate CoA-transferase, alpha subunit (EC 2.8.3.8) OR Acyl-CoA:acetate CoA-transferase, beta subunit (EC 2.8.3.8)
H2O + NAD + Saccharopine <=> NADH + L-Glutamate + H+ + 2-Aminoadipate 6-semialdehyde (rxn01662; conditional)
  requires: Saccharopine dehydrogenase (EC 1.5.1.9)
H2O + NAD + 2-Aminoadipate 6-semialdehyde => NADH + 2 H+ + L-2-Aminoadipate (rxn02226; conditional)
  requires: L-aminoadipate-semialdehyde dehydrogenase small subunit (EC 1.2.1.31) AND L-aminoadipate-semialdehyde dehydrogenase large subunit (EC 1.2.1.31)
2-Oxoglutarate + L-2-Aminoadipate <=> L-Glutamate + 2-Oxoadipate (rxn01423; conditional)
  requires: Alpha-aminoadipate aminotransferase (EC 2.6.1.39)
H2O + NADP + Saccharopine <=> NADPH + L-Glutamate + H+ + 2-Aminoadipate 6-semialdehyde (rxn01663; conditional)
  requires: Saccharopine dehydrogenase [NADP , L-glutamate-forming] (EC 1.5.1.10)
H2O + NADP + 2-Aminoadipate 6-semialdehyde => NADPH + 2 H+ + L-2-Aminoadipate (rxn02227; conditional)
  requires: L-aminoadipate-semialdehyde dehydrogenase small subunit (EC 1.2.1.31) AND L-aminoadipate-semialdehyde dehydrogenase large subunit (EC 1.2.1.31)
L-3-Aminobutyryl-CoA <=> NH3 + H+ + Crotonyl-CoA (rxn02170; conditional)
NADH + H+ + Crotonyl-CoA => NAD + Butyryl-CoA (rxn00868; conditional)
  requires: Enoyl-[acyl-carrier-protein] reductase [NADH] (EC 1.3.1.9), FabV => refractory to triclosan
H2O + NAD + 4-Trimethylammoniobutanal <=> NADH + 2 H+ + gamma-butyrobetaine (rxn02350; conditional)
O2 + 2-Oxoglutarate + gamma-butyrobetaine => CO2 + Succinate + Carnitine (rxn01727; conditional)
Glycine + 4-Trimethylammoniobutanal <=> 3-Hydroxy-N6,N6,N6-trimethyl-L-lysine (rxn02351; conditional)
GTP + 5-Hydroxylysine => GDP + 5-Phosphonooxy-L-lysine (rxn02422; conditional)
UDP-galactose + 5-Hydroxylysine <=> UDP + Procollagen 5-(D-galactosyl)-L-lysine (rxn02423; conditional)
S-Adenosyl-L-methionine + Protein lysine <=> S-Adenosyl-homocysteine + H+ + Protein N6-methyl-L-lysine (rxn06515; conditional)
S-Adenosyl-L-methionine + Protein N6-methyl-L-lysine <=> S-Adenosyl-homocysteine + H+ + Protein N6,N6-dimethyl-L-lysine (rxn06804; conditional)
S-Adenosyl-L-methionine + Protein N6,N6-dimethyl-L-lysine <=> S-Adenosyl-homocysteine + Protein N6,N6,N6-trimethyl-L-lysine (rxn06805; conditional)
Acetyl-CoA + L-Lysine => CoA + H+ + N6-Acetyl-L-lysine (rxn00316; conditional)
H2O + N6-Acetyl-L-lysine <=> Acetate + L-Lysine (rxn00318; conditional)
L-Lysine <=> D-Lysine (rxn00320; conditional)
D-Lysine <=> 2,5-Diaminohexanoate (rxn02045; conditional)
H2O + NAD + 2,5-Diaminohexanoate <=> NADH + NH3 + H+ + 2-Amino-5-oxohexanoate (rxn03204; conditional)
H2O + NADP + 2,5-Diaminohexanoate <=> NADPH + NH3 + H+ + 2-Amino-5-oxohexanoate (rxn03205; conditional)
L-Lysine <=> L-beta-Lysine (rxn00321; conditional)
  requires: Lysine 2,3-aminomutase (EC 5.4.3.2)
L-beta-Lysine <=> (3S,5S)-3,5-Diaminocaproate (rxn02344; conditional)
  requires: L-beta-lysine 5,6-aminomutase alpha subunit (EC 5.4.3.3) AND L-beta-lysine 5,6-aminomutase beta subunit (EC 5.4.3.3)
H2O + NAD + (3S,5S)-3,5-Diaminocaproate <=> NADH + NH3 + H+ + (S)-5-Amino-3-oxohexanoate (rxn02403; conditional)
L-Lysine + H+ => CO2 + Cadaverine (rxn00322; conditional)
  requires: Lysine decarboxylase, inducible (EC 4.1.1.18) OR Lysine decarboxylase 2, constitutive (EC 4.1.1.18) OR lysine decarboxylase (EC 4.1.1.18)
L-Lysine + Acetylphosphate => Phosphate + H+ + N6-Acetyl-L-lysine (rxn01186; conditional)
2-Oxoglutarate + N6-Acetyl-L-lysine <=> L-Glutamate + 2-Oxo-6-acetamidocaproate (rxn02830; conditional)
NADH + CO2 + H+ + 5-Acetamidopentanoate <=> H2O + NAD + 2-Oxo-6-acetamidocaproate (rxn02893; gapfilling)
H2O + 5-Acetamidopentanoate <=> Acetate + 5-Aminopentanoate (rxn01632; conditional)
H2O + 2-Oxo-6-acetamidocaproate <=> Acetate + 2-Oxo-6-aminocaproate (rxn02915; conditional)
O2 + L-Pipecolate => H2O2 + H+ + delta1-Piperideine-6-L-carboxylate (rxn01580; conditional)
  requires: L-pipecolate oxidase (1.5.3.7)
FAD + L-Pipecolate <=> delta1-Piperideine-6-L-carboxylate + FADH2 (rxn01581; conditional)
  requires: L-pipecolate dehydrogenase (EC 1.5.99.3)
O2 + 2-Oxoglutarate + N6,N6,N6-Trimethyl-L-lysine => CO2 + Succinate + 3-Hydroxy-N6,N6,N6-trimethyl-L-lysine (rxn02469; conditional)